A drug

Properties:
* Formula: C28H40N2O5
* Exact mass: 484.2937
* Mol weight: 484.63

Efficacy:
* Vasodilator, Calcium channel blocker

Targets:
* CACNA1-L

Pathways of the targets:
* Calcium signaling pathway (hsa04020)
* Cardiac muscle contraction (hsa04260)
* Adrenergic signaling in cardiomyocytes (hsa04261)
* Vascular smooth muscle contraction (hsa04270)

Class:
* Cardiovascular agent
* DG01575  Calcium channel blocker
* DG01496  Calcium channel L type blocker
* DG01653  Antiarrhythmics
* DG01807  Phenylalkylamine derivative

Name of this drug: Gallopamil (INN)
KEGG drug D08009

Classification:
* Anatomical Therapeutic Chemical (ATC) classification > C CARDIOVASCULAR SYSTEM > C08 CALCIUM CHANNEL BLOCKERS > C08D SELECTIVE CALCIUM CHANNEL BLOCKERS WITH DIRECT CARDIAC EFFECTS > C08DA Phenylalkylamine derivatives > C08DA02 Gallopamil
* Drug groups > Cardiovascular agent > DG01575  Calcium channel blocker > DG01496  Calcium channel L type blocker > DG00330  Gallopamil
* Drug groups > Cardiovascular agent > DG01653  Antiarrhythmics > DG01807  Phenylalkylamine derivative > DG00330  Gallopamil
* Target-based classification of drugs > Ion channels > Voltage-gated ion channels > Calcium channels > CACNA1-L

Comment:
* Phenylalkylamine derivative
* Same as: C13764
* ATC code: C08DA02
* Chemical structure group: DG00330

Cross-references:
* CAS: 16662-47-8
* PubChem: 96024702
* ChEBI: 34772
* LigandBox: D08009
* J-GLOBAL: J13.326D
